CATSPERZ (Homo sapiens): relations recorded in Comparative Toxicogenomics Database
This database curates links between chemicals and genes. Its gene-to-gene pairs are inferred by rule, often only because both genes are linked to the same chemical, so the cited papers may not show a direct effect.

CATSPERZ has its state changed by AQP7 [PMID 11972053, 32406909]; AQP9 [PMID 11972053, 19341753, 32406909]; AS3MT [PMID 28537708, 32406909]; CTSL [PMID 23968587, 32406909]; GSTO1 [PMID 16930657, 32406909]; PNP [PMID 12928150, 19248796, 32406909]; SLCO1B1 [PMID 16479312, 32406909].
CATSPERZ is affected by aflatoxin B1 [PMID 30157460]; aldehyde [PMID 25014914]; arsenite(3-) [PMID 32406909]; benzo[a]pyrene [PMID 27901495]; butanal [PMID 26079696]; pentanal [PMID 26079696]; propanal [PMID 26079696].
CATSPERZ is in a complex with G3BP1.